Relations of Homo sapiens LINC01214 in Comparative Toxicogenomics Database, through Pathway Commons

LINC01214 is affected by Lactic Acid [PMID 30851411].